gata3 participate in activating the th2 cytokine genes expression
Signed pathway graph from BioCarta. Organism: Homo sapiens.
Genes (10): GATA3, IL13, IL4, IL5, JUNB, MAF, MAP2K3, MAP2K6, MAPK14, NFATC1

- JUNB activates transcription of (+) IL13; IL4
- MAF activates transcription of (+) IL13; IL4
- NFATc activates transcription of (+) IL13; IL4
- ATP activates or gives rise to (+) cAMP
- MAP2K3 activates or gives rise to (+) MAPK14
- MAP2K6 activates or gives rise to (+) MAPK14
- MAPK14 activates or gives rise to (+) GATA3
- GATA3 activates or gives rise to (+) GATA3
- GATA3 activates transcription of (+) IL13; IL5
- cAMP activators activates or gives rise to (+) G-alpha-S/AC
- G-alpha-S/AC activates or gives rise to (+) cAMP
- cAMP activates or gives rise to (+) PKA